ethanolamine (PW002094)

Organism: Escherichia coli K-12 MG1655
Source: ECMDB

Reactions of these enzymes among the pathway's metabolites:
1. Ethanolamine => Ammonium + Acetaldehyde; enzyme: Ethanolamine ammonia-lyase heavy chain (eutB), Ethanolamine ammonia-lyase light chain (eutC)

Proteins:
Ethanolamine ammonia-lyase heavy chain (eutB, b2441, P0AEJ6); Ethanolamine ammonia-lyase light chain (eutC, b2440, P19636)

Metabolites:
Acetaldehyde; Ammonium; Ethanolamine